Target: ACVR2B+BMPR1B
Organism: Homo sapiens
Identifier: complex of O00238_Q13705

Regulation collected from pathway and interaction resources:
BMP7 (Bone morphogenetic protein 7) activates ACVR2B+BMPR1B [CellChatDB, CellPhoneDB, DLRP, ICELLNET, KEGG-MEDICUS; PMID 26893264, 26047946, 27252362, 9748228, 27481709]
BMP2 (Bone morphogenetic protein 2) activates ACVR2B+BMPR1B [CellChatDB, CellPhoneDB, DLRP, ICELLNET, KEGG-MEDICUS; PMID 26893264, 15064755, 27252362, 18436533]
BMP6 (Bone morphogenetic protein 6) activates ACVR2B+BMPR1B [CellChatDB, CellPhoneDB, DLRP, ICELLNET, KEGG-MEDICUS; PMID 26893264, 26047946, 27252362, 27481709]
BMP8B (Bone morphogenetic protein 8B) activates ACVR2B+BMPR1B [CellChatDB, DLRP, ICELLNET, KEGG-MEDICUS; PMID 26893264, 27252362, 28465413, 27481709]
GDF5 (Growth/differentiation factor 5) activates ACVR2B+BMPR1B [CellChatDB, CellPhoneDB, ICELLNET, KEGG-MEDICUS; PMID 26893264, 27252362, 8702914, 27481709]
BMP4 (Bone morphogenetic protein 4) activates ACVR2B+BMPR1B [CellChatDB, CellPhoneDB, DLRP, ICELLNET, KEGG-MEDICUS; PMID 26893264, 27252362, 18436533]
BMP5 (Bone morphogenetic protein 5) activates ACVR2B+BMPR1B [CellChatDB, CellPhoneDB, DLRP, ICELLNET, KEGG-MEDICUS; PMID 26893264, 27252362, 27481709]
GDF6 (Growth/differentiation factor 6) activates ACVR2B+BMPR1B [CellChatDB, CellPhoneDB, ICELLNET, KEGG-MEDICUS; PMID 26893264, 27252362, 27481709]
GDF7 (Growth/differentiation factor 7) activates ACVR2B+BMPR1B [CellChatDB, CellPhoneDB, ICELLNET, KEGG-MEDICUS; PMID 26893264, 27252362, 27481709]
BMP8A (Bone morphogenetic protein 8A) activates ACVR2B+BMPR1B [CellChatDB, CellPhoneDB, ICELLNET, KEGG-MEDICUS; PMID 26893264, 27481709]
Signalling regulators without a cited paper, each inhibits ACVR2B+BMPR1B: BAMBI [CellChatDB-cofactors]

Intercellular roles and location: adhesion, cell adhesion, cell surface, extracellular, plasma membrane, plasma membrane transmembrane, receptor, transmembrane